# beta-1,2-mannosyltransferase
KEGG ortholog K13682
Symbol: BMT, WRY
EC: 2.4.1.-
